4-epi-balhimycin (cpd35364) in ModelSEED biochemistry

formula C66H76Cl2N9O24, charge 1, mass 1450.278; SMILES C[NH2+][C@H](CC(C)C)C(=O)NC1C(=O)N[C@@H](CC(N)=O)C(=O)NC2C(=O)N[C@H]3C(=O)NC(C(=O)NC(C(=O)[O-])c4cc(O)cc(O)c4-c4cc3ccc4O)[C@H](O[C@H]3C[C@](C)([NH3+])[C@@H](O)[C@H](C)O3)c3ccc(c(Cl)c3)Oc3cc2cc(c3O[C@@H]2O[C@H](CO)[C@@H](O)[C@H](O)[C@H]2O)Oc2ccc(cc2Cl)[C@H]1O; InChIKey ATHQCOUEZPBNLP-KYVSVNODSA-O

Synonyms: chloroorienticin B

MetaCyc CPD-15748

Formed in:
- dTDP-L-epivancosamine + devancosaminyl-vancomycin <=> H+ + dTDP + 4-epi-balhimycin (rxn43059, EC 2.4.1.311)
Consumed in:
- dTDP-L-epivancosamine + 4-epi-balhimycin <=> H+ + dTDP + chloroeremomycin (rxn43906)